Organism: Thermosipho africanus (strain TCF52B)

Sub-pathway: AMP from IMP
Step 1 of 2: Adenylosuccinate synthetase, gene purA (THA_546), UniProt B7IG20, EC 6.3.4.4
  IMP + L-aspartate + GTP = N(6)-(1,2-dicarboxyethyl)-AMP + GDP + phosphate + 2 H(+) [RHEA:15753]
  Cofactors: Mg(2+)
  Location: Cytoplasm
  Function: Plays an important role in the de novo pathway of purine nucleotide biosynthesis. Catalyzes the first committed step in the biosynthesis of AMP from IMP.
  Evidence for the pathway: by sequence model

Pathway: AMP biosynthesis via de novo pathway (purine metabolism) in Thermosipho africanus (strain TCF52B).
